PathWhiz transport with no transporter recorded (Solanum lycopersicum)

Glucose 6-phosphate: Plant-Type Vacuole => Cytosol
Pyruvic acid: Cytosol => Mitochondrial Inner Membrane